Equation: D-arabino-hex-3-ulose 6-phosphate = beta-D-fructose 6-phosphate
Left side:
- D-arabino-hex-3-ulose 6-phosphate [D-arabino-hex-3-ulose 6-phosphate(2−)]: CHEBI:58542; formula C6H11O9P, charge -2; SMILES O=C([C@H](O)CO)[C@H](O)[C@H](O)COP(=O)([O-])[O-]
Right side:
- beta-D-fructose 6-phosphate [β-D-fructofuranose 6-phosphate(2−)]: CHEBI:57634; formula C6H11O9P, charge -2; SMILES O=P([O-])([O-])OC[C@H]1O[C@](O)(CO)[C@@H](O)[C@@H]1O
Reaction SMILES (left to right): O=C([C@H](O)CO)[C@H](O)[C@H](O)COP(=O)([O-])[O-]>>O=P([O-])([O-])OC[C@H]1O[C@](O)(CO)[C@@H](O)[C@@H]1O
Status: approved, chemically balanced.

Enzymes curated in Swiss-Prot (4 proteins, 4 organisms):
- Bacillus subtilis (strain 168): hxlB (P42404)
- Methanocaldococcus jannaschii (strain ATCC 43067 / DSM 2661 / JAL-1 / JCM 10045 / NBRC 100440) (Methanococcus jannaschii): phi (Q58644)
- Methylomonas aminofaciens: rmpB (Q9S0X3)
- Mycobacterium gastri: rmpB (Q9LBW5)

Literature: PMID:421983, PMID:11468398, PMID:11839305

Enzyme classification: EC 5.3.1.27, 6-phospho-3-hexuloisomerase
Gene Ontology function: GO:0043800 6-phospho-3-hexuloisomerase activity
Cross-references: MetaCyc R12-RXN; KEGG R05339
Rhea entry RHEA:25900.
